6-(2-fluoroethoxy)-2-(2-(4-methylaminophenil)ethenyl)benzoxazole
Mus musculus, Comparative Toxicogenomics Database, MeSH C485711

6-(2-fluoroethoxy)-2-(2-(4-methylaminophenil)ethenyl)benzoxazole binds to protein:
- App (PMID 17370645)
